Type: protein
Organism: Homo sapiens

Curated causal relations that act on it:
melatonin (small molecule) up-regulates the activity of [this protein] by chemical activation.
  Evidence (PMID 31160049; Homo sapiens, HEK-293A cell; Ligand-GPCR dataset): Here we systematically quantified ligand-induced interactions between 148 GPCRs and all 11 unique G alpha subunit C-termini. For each receptor, we probed chimeric G alpha subunit activation via a transforming growth factor-alpha (TGF alpha) shedding response in HEK293 cells lacking endogenous Gq/11- and G12/13- signaling.   We defined positive coupling if any member of the subfamily scored LogRAi ≥ -1 and negative coupling if all of the members scored LogRAi < -1 (Figure 3A-B). ROC analysis gives AUC = 0.78 (Figure S4A) when considering high-confidence known coupling data and suggested a threshold of LogRAi ≥ -1.0 for defining true couplings.   The score associated to this interaction has a LogRAi ≥ -1.0.

Regulated entity: MTNR1B
Identifier: P49286
Protein name: Melatonin receptor type 1B